Organism: Lactococcus lactis subsp. cremoris SK11
Source: RegPrecise 3
Regulator type: Transcription factor
Regulation mode: repressor
Size: 3 genes in 3 operons
Method: comparative genomics reconstruction; positions are relative to the first gene's start codon

Regulated operons:
Operon nagB
  Site: AAATTGATATATACCAATTT at -39 (score 6.1)
  nagB (LACR_1667): Glucosamine-6-phosphate deaminase (EC 3.5.99.6)
Operon glmS
  Site: ATAATTAAATATACCAATTT at -47 (score 5)
  glmS (LACR_1094): Glucosamine--fructose-6-phosphate aminotransferase [isomerizing] (EC 2.6.1.16)
Operon nagA
  Site: TAATTGGTATATACTGTTTA at -74 (score 5.6)
  nagA (LACR_1458): N-acetylglucosamine-6-phosphate deacetylase (EC 3.5.1.25)

Regulon: NagR regulon
Biological process: N-acetylglucosamine utilization
Effector: N-acetylglucosamine-6-phosphate
Regulator family: GntR/Others
Regulator locus tag: LACR_1526
Regulog: NagR - Streptococcaceae
